Miscellaneous metabolic pathways

Organism: Bacillus subtilis 168
Source: SubtiWiki functional category

Genes and their functions:
- acpK (BSU_17130): polyketide biosynthesis
   product: acyl carrier protein
- albA (BSU_37370): antilisterial bacteriocin (subtilosin) production
   product: radical S-adenosylmethionine enzyme
   reaction: catalyzes thioether bond formation in subtilosin A [PMID 22366720]
   cofactors: contains two Fe-S clusters [PMID 22366720]
- albB (BSU_37380): antilisterial bacteriocin (subtilosin) production
   localization: cell membrane (according to UniProt)
- albC (BSU_37390): export of antilisterial bacteriocin (subtilosin)
   product: ABC transporter (ATP-binding protein)
   localization: membrane associated (via albD) [PMID 10092453]
- albD (BSU_37400): export of antilisterial bacteriocin (subtilosin)
   product: ABC transporter (membrane protein)
   localization: cell membrane (according to UniProt)
- albE (BSU_37410): antilisterial bacteriocin (subtilosin) production
   product: processing protease
- albF (BSU_37420): antilisterial bacteriocin (subtilosin) production
- albG (BSU_37430): antilisterial bacteriocin (subtilosin) production
   localization: cell membrane (according to UniProt)
- bacA (BSU_37740): biosynthesis of the antibiotic bacilysin
   product: anticapsin biosynthesis protein, prephenate decarboxylase
   reaction: decarboxylation of prephenate [PMID 19776011]; H+ + prephenate => 3-[(4R)-4-hydroxycyclohexa-1,5-dien-1-yl]-2-oxopropanoate + CO2 (according to UniProt)
- bacB (BSU_37730): biosynthesis of the antibiotic bacilysin
   product: oxidase
   reaction: synthesis of 2-oxo-3-(4-oxocyclohexa-2,5-dienyl)propanoic acid, a precursor to L-anticapsin [PMID 19776011]; 3-[(4R)-4-hydroxycyclohexa-1,5-dien-1-yl]-2-oxopropanoate => 3-[(1E,4R)-4-hydroxycyclohex-2-en-1-ylidene]pyruvate (according to UniProt)
- bacC (BSU_37720): biosynthesis of the antibiotic bacilysin
   product: dihydroanticapsin 7-dehydrogenase
   reaction: oxidation of the C(7)-hydroxyl, penultimate step in bacilysin biosynthesis [PMID 23317005]; L-dihydroanticapsin + NAD+ => H+ + L-anticapsin + NADH (according to UniProt)
   cofactors: NAD+ [PMID 28158843]
- bacD (BSU_37710): biosynthesis of the antibiotic bacilysin
   product: alanine-anticapsin ligase
   EC: 6.3.2.28
   reaction: ligation of anticapsin to L-Ala to form bacilysin, ultimate step in bacilysin biosynthesis [PMID 23317005]; ATP + L-alanine + L-anticapsin => ADP + bacilysin + H+ + phosphate (according to UniProt)
- bacE (BSU_37700): self-protection to bacilysin
   product: efflux protein for bacilysin excretion
   localization: cell membrane (according to Swiss-Prot)
- bacF (BSU_37690): biosynthesis of the antibiotic bacilysin
   product: pyridoxal 5-phosphate-dependent stereospecific aminotransferase
   EC: 2.6.1.1
   reaction: YwfG catalyzes transamination of tetrahydro-4-hydroxyphenylpyruvate (with L-Phe as amino donor), to form tetrahydrotyrosine [PMID 20052993]
   cofactors: PLP
   localization: cytoplasm (according to Swiss-Prot)
- bacG (BSU_37680): biosynthesis of the antibiotic bacilysin
   product: short chain reductase
   reaction: BacG catalyzes the conjugate addition of hydride at the C4 olefinic terminus using NADH to yield the cyclohexenol- containing tetrahydro-4-hydroxyphenylpyruvate [PMID 20052993]; stereoselective reduction of dihydro-hydroxyphenylpyruvate (H2HPP) to tetrahydro-hydroxyphenylpyruvate (H4HPP), NADPH-dependent reductase that facilitates the conjugate addition of a hydride at the C(4) olefin terminus of H2HPP [PMID 23519407]
   cofactors: NADPH [PMID 23519407]
- bpsA (BSU_22050): polyketide synthesis
   product: type III polyketide synthase
   EC: 2.3.1.74
   reaction: synthesis of triketide pyrones from long-chain fatty acyl CoA thioesters as starter substrates and malonyl-CoA as an extender substrate [PMID 19465653]; 4-coumaroyl-CoA + 2 H+ + 3 malonyl-CoA => 2',4,4',6'-tetrahydroxychalcone + 3 CO2 + 4 CoA (according to UniProt)
- bpsB (BSU_22040): polyketide synthesis
   product: methyltransferase
   reaction: conversion of triketide pyrones to alkylpyrone methyl ethers [PMID 19465653]
- epeA (BSU_40150): control of liaR-liaS activity
   product: ABC transporter, ATP-binding protein
   localization: membrane associated (via epeB) [PMID 10092453]
- epeB (BSU_40140): control of liaR-liaS activity
   product: ABC transporter, permease
   localization: cell membrane [PMID 10092453]
- epeE (BSU_40170): control of liaR-liaS activity
   product: radical SAM epimerase
   reaction: epimerization of Val-36 and Ile-44 of epeX to the D-form [PMID 28644475]
   cofactors: two 4Fe-4S clusters [PMID 28644475]; SAM [PMID 28644475]
- epeP (BSU_40160): control of liaR-liaS activity
   product: membrane protease
   reaction: processing of modified epeX, results in mature peptide (residues 33-49) [PMID 28644475]
   localization: cell membrane [PMID 10092453]
- epeX (BSU_40180): conpetition with other bacteria, control of liaR-liaS activity
   product: secreted antimicrobial peptide
   modification: modified (epimerization of Val-36 and Ile-44 to the D-forms) by the radical SAM epimerase epeE [PMID 28644475, 23106164]; processing to the mature modified peptide (epipeptide) by the membrane protease epeP [PMID 28644475]
   localization: extracellular (processing requires epeP, transport by epeA-epeB) [PMID 23106164]
- nos (BSU_07630): production of nitric oxide
   product: nitric-oxide synthase
   reaction: NADPH-dependent oxidation of l-arginine into l-citrulline [PMID 25826316]; 2 L-arginine + 4 O2 + 3 reduced [flavodoxin] => 5 H+ + 4 H2O + 2 L-citrulline + 2 nitric oxide + 3 oxidized [flavodoxin] (according to UniProt)
   cofactors: heme b [PMID 20006999]; NADPH [PMID 25826316]; FMN or FAD [PMID 21635694]
- ntdA (BSU_10550): synthesis of the antibiotic kanosamine
   product: pyridoxal phosphate-dependent
   reaction: 3-oxo-d-glucose-6-phosphate + glutamate => kanosamine-6-phosphate [PMID 23586652]
   cofactors: pyridoxalphosphate [PMID 23586652]
- ntdB (BSU_10540): synthesis of the antibiotic kanosamine
   product: kanosamine-6-phosphate phosphatase
   reaction: kanosamine-6-phosphate => kanosamine [PMID 23586652]
- ntdC (BSU_10530): synthesis of the antibiotic kanosamine
   product: NAD-dependent glucose-6-phosphate dehydrogenase
   reaction: glucose-6-phosphate + NAD - 3-oxo-d-glucose-6-phosphate + NADH(2) [PMID 23586652]
   cofactors: NAD+ [PMID 23586652]
- ntdR (BSU_10560): regulation of the ntdA-ntdB-ntdC-glcP operon
   product: transcriptional regulator (LacI family)
   reaction: transcription activation of the ntdA-ntdB-ntdC-glcP operon [PMID 17056753]
   effectors: 3,3'-neotrehalosadiamine and kanosamine act as inducers [PMID 33619155, 14612444]
- pksB (BSU_17090): polyketide synthesis
- pksC (BSU_17100): polyketide (bacillaene) synthesis
   product: bacillaene synthase trans-acting acyltransferase
   reaction: holo-[ACP] + malonyl-CoA => CoA + malonyl-[ACP] (according to UniProt)
- pksD (BSU_17110): polyketide synthesis
- pksE (BSU_17120): polyketide synthesis
   reaction: holo-[ACP] + malonyl-CoA => CoA + malonyl-[ACP] (according to UniProt)
- pksF (BSU_17140): polyketide synthesis
   reaction: H+ + malonyl-[ACP] => acetyl-[ACP] + CO2 (according to UniProt)
- pksG (BSU_17150): polyketide synthesis
   product: hydroxymethylglutaryl CoA synthase
   reaction: 3-oxobutanoyl-[ACP] + acetyl-[ACP] + H2O => (3S)-hydroxy-3-methylglutaryl-[ACP] + H+ + holo-[ACP] (according to UniProt)
- pksH (BSU_17160): polyketide synthesis
- pksI (BSU_17170): polyketide synthesis
- pksJ (BSU_17180): polyketide synthesis
   product: polyketide synthase
- pksL (BSU_17190): polyketide synthesis
   product: polyketide synthase of type I
- pksM (BSU_17200): polyketide synthesis
   product: polyketide synthase
- pksN (BSU_17210): polyketide synthesis
   product: polyketide synthase of type I
- pksR (BSU_17220): polyketide synthesis
   product: polyketide synthase
- pksS (BSU_17230): polyketide synthesis
   product: hydroxylase of the polyketide produced by the pks cluster
   reaction: hydroxylation of dihydrobacillaene [PMID 17482575]
- ppsA (BSU_18340): production of the antibacterial compound plipastatin
   product: plipastatin synthetase
- ppsB (BSU_18330): production of the antibacterial compound plipastatin
   product: plipastatin synthetase
- ppsC (BSU_18320): production of the antibacterial compound plipastatin
   product: plipastatin synthetase
- ppsD (BSU_18310): production of the antibacterial compound plipastatin
   product: plipastatin synthetase
- ppsE (BSU_18300): production of the antibacterial compound plipastatin
   product: plipastatin synthetase
   localization: cytoplasm (according to UniProt)
- sboA (BSU_37350): antimicrobial peptide
   product: subtilosin A
   localization: secreted (according to Swiss-Prot)
- sboX (BSU_37360): unknown
   product: bacteriocin-like product
- sfp/1 (BSU_03569): phosphopantetheinylates a serine residue in each of the seven peptidyl carrier protein domains of the first three subunits of surfactin synthetase (SrfAA-SrfAB-SrfAC) and AcpK
   product: 4-phosphopantetheinyl transferase
   reaction: CoA + apo-[peptidyl-carrier protein] = adenosine 3',5'-bisphosphate + holo-[peptidyl-carrier protein] (according to Swiss-Prot)
- sfp/2 (BSU_03570): phosphopantetheinylates a serine residue in each of the seven peptidyl carrier protein domains of the first three subunits of surfactin synthetase (SrfAA-SrfAB-SrfAC) and AcpK
   product: 4-phosphopantetheinyl transferase
   reaction: CoA + apo-[peptidyl-carrier protein] = adenosine 3',5'-bisphosphate + holo-[peptidyl-carrier protein] (according to Swiss-Prot)
- srfAA (BSU_03480): antibiotic synthesis, biocontrol of fungal growth
   product: surfactin synthetase / competence
   modification: phosphorylation on Ser-1006 [PMID 17218307]
   localization: membrane [PMID 18763711]
- srfAB (BSU_03490): antibiotic synthesis
   product: surfactin synthetase / competence
   modification: phosphorylation on Ser-999 AND Ser-2045 [PMID 17218307]; phosphorylated on Arg-1378 [PMID 22517742]
   localization: membrane [PMID 18763711]
- srfAC (BSU_03510): antibiotic synthesis
   product: surfactin synthetase / competence
   modification: phosphorylation on Ser-1003 [PMID 17218307]
   localization: cell membrane [PMID 18763711]
- srfAD (BSU_03520): antibiotic synthesis
   product: surfactin synthetase / competence
   localization: cytoplasm (according to Swiss-Prot)
- sunA (BSU_21480): exported antimicrobial peptide
   product: sublancin 168 antimicrobial precursor peptide
   modification: contains a glucose attached to a cysteine residue, glycosylation is essential for its antimicrobial activity [PMID 21196935]
   localization: secreted [PMID 21196935]
- sunS (BSU_21450): biosynthesis of the antimicrobial peptide sublancin
   product: sublancin S-glycosyltransferase
   reaction: selectively modifies Cys22 in a 56-amino acid peptide substrate sunA and can accept a variety of NDP-sugars [PMID 21196935]
- sunT (BSU_21470): sublancin export and processing
   product: sublancin 168 lantibiotic ABC transporter
   localization: membrane [PMID 10092453]
- bshA (BSU_22460): biosynthesis of bacillithiol
   product: L-malic acid glycosyltransferase
   reaction: UDP-GlcNAc + L-malate => (S)-malyl N-acetyl-α-D-glucosaminide + H+ + UDP [PMID 20308541]; also uses D-malate as a substrate, but with much lower affinity [PMID 20308541]
   effectors: subject to feedback inhibition by bacillithiol [PMID 22569254]
- bshB1 (BSU_22470): biosynthesis of bacillithiol
   product: N-acetylglucosamine-malate deacetylase
   reaction: (S)-malyl N-acetyl-α-D-glucosaminide + H2O => (S)-malyl α-D-glucosaminide + acetate (according to UniProt)
   cofactors: Zn2+ [PMID 31867856]
- bshB2 (BSU_19460): biosynthesis of bacillithiol
   product: N-acetylglucosamin-malate deacetylase
   reaction: (S)-malyl N-acetyl-α-D-glucosaminide + H2O => (S)-malyl α-D-glucosaminide + acetate (according to UniProt)
- bshC (BSU_15120): biosynthesis of bacillithiol
   product: cysteine-adding enzyme
- spoVFA (BSU_16730): dipicolic acid production
   product: dipicolinate synthase (subunit A)
   reaction: (S)-2,3-dihydrodipicolinate + NADP+ => dipicolinate + H+ + NADPH (according to UniProt)
- spoVFB (BSU_16740): dipicolic acid production
   product: dipicolinate synthase (subunit B)
   reaction: (S)-2,3-dihydrodipicolinate + NADP+ => dipicolinate + H+ + NADPH (according to UniProt)
- gbsA (BSU_31060): osmoprotection
   product: glycine betaine-aldehyde dehydrogenase
   EC: 1.2.1.8
   reaction: betaine aldehyde + H2O + NAD+ => betaine + 2 H+ + NADH (according to UniProt)
- gbsB (BSU_31050): osmoprotection
   product: choline dehydrogenase (FAD-dependent)
   EC: 1.1.1.1
   reaction: choline + NAD+ => betaine aldehyde + H+ + NADH (according to UniProt)
   cofactors: FAD
- gbsR (BSU_31070): regulation of osmoprotection
   product: transcription repressor
   reaction: sensing of choline and arsenocholine [PMID 29159878, 22408163]; control of the gbsA-gbsB and opuBA-opuBB-opuBC-opuBD operons [PMID 22408163]
   effectors: binds the inducer choline with an apparent K(D) of approximately 165 µM[PMID 22408163]; binds the inducer arsenocholine with an apparent K(D) of approximately 2.1 mM [PMID 29159878]
- glgA (BSU_30950): glycogen biosynthesis
   product: glycogen synthase (ADPGlc)
   EC: 2.4.1.21
   reaction: [(1→4)-α-D-glucosyl](n) + ADP-α-D-glucose => [(1→4)-α-D-glucosyl](n+1) + ADP + H+ (according to UniProt)
- glgB (BSU_30980): glycogen biosynthesis
   product: 1,4-alpha-glucan branching enzyme
   EC: 2.4.1.18
   reaction: Transfers a segment of a (1->4)-alpha-D-glucan chain to a primary hydroxy group in a similar glucan chain (according to UniProt)
- glgC (BSU_30970): glycogen biosynthesis
   product: glucose-1-phosphate adenylyltransferase
   EC: 2.7.7.27
   reaction: α-D-glucose 1-phosphate + ATP + H+ => ADP-α-D-glucose + diphosphate (according to UniProt)
- glgD (BSU_30960): glycogen biosynthesis
   product: glucose-1-phosphate adenylyltransferase
- glgP (BSU_30940): glycogen biosynthesis
   product: glycogen phosphorylase
   EC: 2.4.1.1
   reaction: [(1→4)-α-D-glucosyl](n) + phosphate => [(1→4)-α-D-glucosyl](n-1) + α-D-glucose 1-phosphate (according to UniProt)
   cofactors: PLP (according to UniProt)
   modification: phosphorylation on (Thr-291 OR Ser-294) [PMID 17218307]
- blt (BSU_26590): spermidine export
   product: spermidine-efflux transporter
- bltD (BSU_26600): spermidine degradation
   product: spermidine/ spermine acetyltransferase
   EC: 2.3.1.57
   reaction: acetyl-CoA + an alkane-α,ω-diamine => N-acetylalkane-α,ω-diamine + CoA + H+ (according to UniProt)
- bltR (BSU_26580): regulation of spermidine efflux and degradation
   product: transcriptional regulator (MerR family)
- paiA (BSU_32150): control of intracellular polyamine concentrations
   product: spermine/spermidine-N-acetyltransferase
   reaction: acetyl-CoA + alkane-α,ω-diamine => N-acetylalkane-α,ω-diamine + CoA + H+ (according to UniProt)
- speA (BSU_14630): spermidine, polyamine biosynthesis
   product: arginine decarboxylase
   EC: 4.1.1.19
   reaction: H+ + L-arginine => agmatine + CO2 (according to UniProt)
   cofactors: PLP (according to UniProt)
   localization: cytoplasm (according to Swiss-Prot)
- speB (BSU_37490): spermidine, polyamine biosynthesis
   product: N1-aminopropylagmatinase
   EC: 3.5.3.11
   reaction: N1-aminopropylagmatine + H2O => spermidine + urea bioRxiv
- speD (BSU_29010): spermidine, polyamine biosynthesis
   product: S-adenosylmethionine decarboxylase
   EC: 4.1.1.50
   reaction: H+ + S-adenosyl-L-methionine => CO2 + S-adenosyl-L-methioninamine (according to UniProt)
- speE (BSU_37500): spermidine, polyamine biosynthesis
   product: spermidine synthase
   EC: 2.5.1.16
   reaction: agmatine + S-adenosyl-L-methioninamine => H+ + S-methyl-5'-thioadenosine + N1-aminopropylagmatine [PMID 38588807]
- spsI (BSU_37840): rhamnose biosynthesis, spore crust polysaccharide synthesis
   product: glucose-1-phosphate thymidylyltransferase
   EC: 2.7.7.24
   reaction: α-D-glucose-1-phosphate + dTTP + H+ => dTDP-α-D-glucose + ppi [PMID 22960854]
   localization: outer spore coat [PMID 26577401]
- spsJ (BSU_37830): rhamnose biosynthesis, spore crust polysaccharide synthesis
   product: dTDP-glucose-4,6-dehydratase
   EC: 4.2.1.46
   reaction: dTDP-glucose => dTDP-4-dehydro-6-deoxyglucose [PMID 22960854]
- spsK (BSU_37820): rhamnose biosynthesis, spore crust polysaccharide synthesis
   product: dTDP-4-dehydrorhamnose reductase
   EC: 1.1.1.133
- spsL (BSU_37810): rhamnose biosynthesis, spore crust polysaccharide synthesis
   product: dTDP -4-dehydrorhamnose-3,5-epimerase
   EC: 5.1.3.13
- spsC (BSU_37890): legionaminic acid synthesis
   product: aminotransferase
   reaction: legionaminic acid synthesis [PMID 32817102]
   cofactors: PLP [PMID 12429098]
   localization: binds the outer surface of the forming spore [PMID 14602648]
- spsD (BSU_37880): legionaminic acid synthesis
   reaction: required for spore crust assembly, legionaminic acid synthesis [PMID 32817102]
- spsE (BSU_37870): legionaminic acid synthesis
   product: legionaminic acid synthase
   reaction: required for spore crust assembly, legionaminic acid synthesis [PMID 32817102]
- spsG (BSU_37850): legionaminic acid synthesis
   reaction: required for spore crust assembly, legionaminic acid synthesis [PMID 32817102]
   localization: cell membrane (according to UniProt)
- yodU (BSU_19810): legionaminic acid synthesis
   product: UDP-NAcGlcA inverting 4,6-dehydratase (N-terminal part)
   reaction: SpsM catalyzes the C-4/C-6 dehydration of the UDP-GlcNAc to produce UDP-4-keto-6-deoxy-GlcNAc, this is the first reaction of the legionaminic acid biosynthesis pathway [PMID 32817102]; required for spore crust assembly, legionaminic acid synthesis [PMID 32817102]
   localization: secreted (according to Swiss-Prot)
- ypqP (BSU_21670): legionaminic acid synthesis
   product: UDP-NAcGlcA inverting 4,6-dehydratase (C-terminal part)
   reaction: SpsM catalyzes the C-4/C-6 dehydration of the UDP-GlcNAc to produce UDP-4-keto-6-deoxy-GlcNAc, this is the first reaction of the legionaminic acid biosynthesis pathway [PMID 32817102]; required for spore crust assembly, legionaminic acid synthesis [PMID 32817102]

Parent categories: Metabolism > Additional metabolic pathways

Sub-categories: Biosynthesis of antibacterial compounds; Biosynthesis of dipicolinate; Biosynthesis of glycine betaine; Biosynthesis of glycogen; Biosynthesis of legionaminic acid (for spore crust))
